PCDHA6
Organism: Homo sapiens
Identifier: Q9UN73
Protein name: Protocadherin alpha-6

Regulation collected from pathway and interaction resources:
1. PCDHA6 (Protocadherin alpha-6) acts on PCDHA6 [CellChatDB; PMID 32694982, 35253643]
2. Binding partners, no direction known: CRK [DOMINO, SPIKE; PMID 17474147]

Intercellular roles and location: adhesion, cell adhesion, cell surface, cell surface ligand, extracellular, intracellular, plasma membrane, plasma membrane transmembrane, receptor, secreted, transmembrane